Text mining of the figure suggests these Homo sapiens genes: CXCL10, CCL5, CGAS
Text mining of the figure suggests these Mus musculus genes: Cxcl10, Ccl5, Cgas

Caption: PARPi-mediated tumour cell effects allowing combined treatment with immune checkpoint blockade. PARP inhibition (similar to BRCA1/2 loss of function) leads to an accumulation of fragmented double-stranded DNA (dsDNA) in the cytosol of the tumour cell. This activates the cGAS/STING signalling pathway, which ultimately triggers a type I interferon response. This also releases downstream chemokines (CXCL10, CXCL11, CCL5), among others, which attract tumour-suppressive T and NK cells into the tumour. However, PD-L1 expression is also upregulated in the tumour microenvironment. Both immune cell recruitment and PD-L1 induction now permit effective immune checkpoint blockade.
Paper: Immunology and Immune Checkpoint Inhibition in Ovarian Cancer – Current Aspects. Holger Bronger. Geburtshilfe Frauenheilkd. 2021 Oct;81(10):1128-1144. PMC8494520, F2
Pathway figure: Immunology and Immune Checkpoint Inhibition in Ovarian Cancer – Current Aspects
